Organism: Shewanella sp. (strain ANA-3)

Sub-pathway: 5-amino-1-(5-phospho-D-ribosyl)imidazole-4-carboxamide from 5-amino-1-(5-phospho-D-ribosyl)imidazole-4-carboxylate
Step 1 of 2: Phosphoribosylaminoimidazole-succinocarboxamide synthase, gene purC (Shewana3_3622), UniProt A0L1C5, EC 6.3.2.6
  5-amino-1-(5-phospho-D-ribosyl)imidazole-4-carboxylate + L-aspartate + ATP = (2S)-2-[5-amino-1-(5-phospho-beta-D-ribosyl)imidazole-4-carboxamido]succinate + ADP + phosphate + 2 H(+) [RHEA:22628]
  Evidence for the pathway: by sequence model

Sub-pathway: N(2)-formyl-N(1)-(5-phospho-D-ribosyl)glycinamide from N(1)-(5-phospho-D-ribosyl)glycinamide (formate route)
Step 1 of 1: Formate-dependent phosphoribosylglycinamide formyltransferase, gene purT (Shewana3_3197), UniProt A0L052, EC 6.3.1.21
  N(1)-(5-phospho-beta-D-ribosyl)glycinamide + formate + ATP => N(2)-formyl-N(1)-(5-phospho-beta-D-ribosyl)glycinamide + ADP + phosphate + H(+) [RHEA:24829]
  Evidence for the pathway: by sequence model

Sub-pathway: 5-amino-1-(5-phospho-D-ribosyl)imidazole from N(2)-formyl-N(1)-(5-phospho-D-ribosyl)glycinamide
Step 2 of 2: Phosphoribosylformylglycinamidine cyclo-ligase, gene purM (Shewana3_2545), UniProt A0KYA3, EC 6.3.3.1
  2-formamido-N(1)-(5-O-phospho-beta-D-ribosyl)acetamidine + ATP = 5-amino-1-(5-phospho-beta-D-ribosyl)imidazole + ADP + phosphate + H(+) [RHEA:23032]
  Location: Cytoplasm
  Evidence for the pathway: by sequence model

Pathway: IMP biosynthesis via de novo pathway (purine metabolism) in Shewanella sp. (strain ANA-3).
